References for The Huwentoxin-1 (Huwentoxin-1) Family (TC 8.B.3)

Diao, J., Lin, Y., Tang, J., and Liang, S. (2003). cDNA sequence analysis of seven peptide toxins from the spider Selenocosmia huwena. Toxicon 42: 715-723.
Gnanasambandam, R., C. Ghatak, A. Yasmann, K. Nishizawa, F. Sachs, A.S. Ladokhin, S.I. Sukharev, and T.M. Suchyna. (2017). GsMTx4: Mechanism of Inhibiting Mechanosensitive Ion Channels. Biophys. J. 112: 31-45.
Li, D., Xiao, Y., Xu, X., Xiong, X., Lu, S., Liu, Z., Zhu, Q., Wang, M., Gu, X., and Liang, S. (2004). Structure-activity relationships of hainantoxin-IV and structure determination of active and inactive sodium channel blockers. J. Biol. Chem. 279: 37734-37740.
Liu, Z.H., Chen, P., and Liang, S.P. (2002). Synthesis and oxidative refolding of hainantoxin-IV. Sheng Wu Hua Xue Yu Sheng Wu Wu Li Xue Bao (Shanghai) 34: 516-519.
Ono, S., T. Kimura, and T. Kubo. (2011). Characterization of voltage-dependent calcium channel blocking peptides from the venom of the tarantula Grammostola rosea. Toxicon 58: 265-276.
Peng, K., Q. Shu, Z. Liu, and S. Liang. (2002). Function and solution structure of huwentoxin-IV, a potent neuronal tetrodotoxin (TTX)-sensitive sodium channel antagonist from Chinese bird spider Selenocosmia huwena. J. Biol. Chem. 277: 47564-47571.
Peschel, A., F.C. Cardoso, A.A. Walker, T. Durek, M.R.L. Stone, N. Braga Emidio, P.E. Dawson, M. Muttenthaler, and G.F. King. (2020). Two for the Price of One: Heterobivalent Ligand Design Targeting Two Binding Sites on Voltage-Gated Sodium Channels Slows Ligand Dissociation and Enhances Potency. J Med Chem. [Epub: Ahead of Print]
Qu, Y., Liang, S., Ding, J., Liu, X., Zhang, R., and Gu, X. (1997). Proton nuclear magnetic resonance studies on huwentoxin-I from the venom of the spider Selenocosmia huwena: 2. Three-dimensional structure in solution. J. Protein Chem. 16: 565-574.
Tang, C., X. Zhou, P.T. Nguyen, Y. Zhang, Z. Hu, C. Zhang, V. Yarov-Yarovoy, P.G. DeCaen, S. Liang, and Z. Liu. (2017). A novel tarantula toxin stabilizes the deactivated voltage sensor of bacterial sodium channel. FASEB J. [Epub: Ahead of Print]
Tao, H., J.J. Chen, Y.C. Xiao, Y.Y. Wu, H.B. Su, D. Li, H.Y. Wang, M.C. Deng, M.C. Wang, Z.H. Liu, and S.P. Liang. (2013). Analysis of the interaction of tarantula toxin Jingzhaotoxin-III (β-TRTX-Cj1α) with the voltage sensor of Kv2.1 uncovers the molecular basis for cross-activities on Kv2.1 and Nav1.5 channels. Biochemistry 52: 7439-7448.
Tao, H., Y. Wu, M. Deng, J. He, M. Wang, Y. Xiao, and S. Liang. (2013). Molecular determinants for the tarantula toxin jingzhaotoxin-I interacting with potassium channel Kv2.1. Toxicon 63: 129-136.
Xiao, Y., X. Luo, F. Kuang, M. Deng, M. Wang, X. Zeng, and S. Liang. (2008). Synthesis and characterization of huwentoxin-IV, a neurotoxin inhibiting central neuronal sodium channels. Toxicon. 51: 230-239.
Xu, X., Xiong, X., Li, D.L., Xiao, Y.C., Wang, X.C., and Liang, S.P. (2005). Solid-phase synthesis and biological characterization of S12A-HNTX-IV and R29A-HNTX-IV: two mutants of hainantoxin-IV. Sheng Wu Gong Cheng Xue Bao 21: 92-96 (Chinese).